Pathway figure: Metabolome and transcriptome profiling reveals distinct regulatory networks underlying high-protein and high-oil traits in soybean cultivars Wandou 28 and Zhongdou 63
Paper: Metabolome and transcriptome profiling reveals distinct regulatory networks underlying high-protein and high-oil traits in soybean cultivars Wandou 28 and Zhongdou 63. Qingnan Hao, et al. BMC Plant Biol. 2026;26(NA). PMC13181911, F8

Caption: Profiles of DEGs in the linoleic phenylpropanoid biosynthesis pathways in early pods
